probable AMP-binding enzyme (PA1997)

Organism: Pseudomonas aeruginosa PAO1
Location: Cytoplasmic
General function: metabolic process, lipid metabolic process
Specific function: catalytic activity, acetoacetate-CoA ligase activity

Gene Ontology
Function: catalytic activity; acetoacetate-CoA ligase activity
Process: metabolic process; lipid metabolic process